SPATA17
Organism: Homo sapiens
Identifier: Q96L03
Protein name: Spermatogenesis-associated protein 17

Regulation collected from pathway and interaction resources:
- AR (Androgen receptor) regulates transcription of SPATA17 [HTRIdb; PMID 20610535]

Intercellular roles and location: intracellular, transmembrane